Piperonyl Butoxide (part 2 of 2)
Mus musculus, Comparative Toxicogenomics Database, MeSH D010882

- [Piperonyl Butoxide co-treated with Diethylnitrosamine] affects the methylation of TH gene (PMID 23968726)
- [Piperonyl Butoxide co-treated with Diethylnitrosamine] affects the methylation of THADA gene (PMID 23968726)
- [Piperonyl Butoxide co-treated with Diethylnitrosamine] affects the methylation of TMX1 gene (PMID 23968726)
- [Piperonyl Butoxide co-treated with Diethylnitrosamine] affects the methylation of TNFRSF26 gene (PMID 23968726)
- [Piperonyl Butoxide co-treated with Diethylnitrosamine] affects the methylation of TNNI2 gene (PMID 23968726)
- [Piperonyl Butoxide co-treated with Diethylnitrosamine] affects the methylation of TRPM4 gene (PMID 23968726)
- [Piperonyl Butoxide co-treated with Diethylnitrosamine] affects the methylation of TULP4 gene (PMID 23968726)
- [Piperonyl Butoxide co-treated with Diethylnitrosamine] affects the methylation of UNC5A gene (PMID 23968726)
- [Piperonyl Butoxide co-treated with Diethylnitrosamine] affects the methylation of VPS50 gene (PMID 23968726)
- [Piperonyl Butoxide co-treated with Diethylnitrosamine] affects the methylation of WDR6 gene (PMID 23968726)
- [Piperonyl Butoxide co-treated with Diethylnitrosamine] affects the expression of WDR90 protein (PMID 23968726)
- [Piperonyl Butoxide co-treated with Diethylnitrosamine] affects the methylation of WDR90 gene (PMID 23968726)
- [Piperonyl Butoxide co-treated with Diethylnitrosamine] affects the methylation of WNT4 gene (PMID 23968726)
- [Diethylnitrosamine co-treated with Piperonyl Butoxide] results in increased expression of XRCC5 mRNA (PMID 19690152)
- [Piperonyl Butoxide co-treated with Diethylnitrosamine] affects the methylation of ZBTB2 gene (PMID 23968726)
- [Piperonyl Butoxide co-treated with Diethylnitrosamine] affects the methylation of ZBTB42 gene (PMID 23968726)
- [Piperonyl Butoxide co-treated with Diethylnitrosamine] affects the methylation of ZFP385A gene (PMID 23968726)
- [Piperonyl Butoxide co-treated with Diethylnitrosamine] affects the methylation of ZFP512 gene (PMID 23968726)
- [Piperonyl Butoxide co-treated with Diethylnitrosamine] affects the methylation of ZFP526 gene (PMID 23968726)
- [Piperonyl Butoxide co-treated with Diethylnitrosamine] affects the methylation of ZFP689 gene (PMID 23968726)
- [Piperonyl Butoxide co-treated with Diethylnitrosamine] affects the methylation of ZFP787 gene (PMID 23968726)

Effects on cell and tissue processes:
- [Piperonyl Butoxide results in increased positive regulation of monooxygenase activity] which results in increased alkane 1-monooxygenase activity, in Microsomes, Liver (PMID 32320717)
- Piperonyl Butoxide results in increased ATP metabolic process, in Liver, Hepatocytes, Cells, Cultured (PMID 32320717)
- [Piperonyl Butoxide results in increased ATP metabolic process] which results in decreased abundance of Adenosine Triphosphate, in Liver, Hepatocytes, Cells, Cultured (PMID 32320717)
- Piperonyl Butoxide affects brain development, in Telencephalon (PMID 31642701)
- Piperonyl Butoxide affects brain development, in Median Eminence (PMID 31642701)
- [Piperonyl Butoxide affects cellular response to toxic substance] which affects cell morphogenesis, in Hepatocytes (PMID 30572783)
- [[Piperonyl Butoxide affects cellular response to toxic substance] which affects cell morphogenesis] which results in decreased expression of CYP26A1 mRNA, in Hepatocytes (PMID 30572783)
- [[Piperonyl Butoxide affects cellular response to toxic substance] which affects cell morphogenesis] which results in decreased expression of CYP4V3 mRNA, in Hepatocytes (PMID 30572783)
- [[Piperonyl Butoxide affects cellular response to toxic substance] which affects cell morphogenesis] which results in decreased expression of CYP7B1 mRNA, in Hepatocytes (PMID 30572783)
- [[Piperonyl Butoxide affects cellular response to toxic substance] which affects cell morphogenesis] which results in decreased expression of DTX1 mRNA, in Hepatocytes (PMID 30572783)
- [[Piperonyl Butoxide affects cellular response to toxic substance] which affects cell morphogenesis] which results in decreased expression of EPHX2 mRNA, in Hepatocytes (PMID 30572783)
- [[Piperonyl Butoxide affects cellular response to toxic substance] which affects cell morphogenesis] which results in decreased expression of GSTK1 mRNA, in Hepatocytes (PMID 30572783)
- [[Piperonyl Butoxide affects cellular response to toxic substance] which affects cell morphogenesis] which results in decreased expression of UGT2A3 mRNA, in Hepatocytes (PMID 30572783)
- [[Piperonyl Butoxide affects cellular response to toxic substance] which affects cell morphogenesis] which results in increased expression of BUB1 mRNA, in Hepatocytes (PMID 30572783)
- [[Piperonyl Butoxide affects cellular response to toxic substance] which affects cell morphogenesis] which results in increased expression of CCNB2 mRNA, in Hepatocytes (PMID 30572783)
- [[Piperonyl Butoxide affects cellular response to toxic substance] which affects cell morphogenesis] which results in increased expression of CCNE1 mRNA, in Hepatocytes (PMID 30572783)
- [[Piperonyl Butoxide affects cellular response to toxic substance] which affects cell morphogenesis] which results in increased expression of CYB5R1 mRNA, in Hepatocytes (PMID 30572783)
- [[Piperonyl Butoxide affects cellular response to toxic substance] which affects cell morphogenesis] which results in increased expression of CYP1A2 mRNA, in Hepatocytes (PMID 30572783)
- [[Piperonyl Butoxide affects cellular response to toxic substance] which affects cell morphogenesis] which results in increased expression of DLL4 mRNA, in Hepatocytes (PMID 30572783)
- [[Piperonyl Butoxide affects cellular response to toxic substance] which affects cell morphogenesis] which results in increased expression of EFNB2 mRNA, in Hepatocytes (PMID 30572783)
- [[Piperonyl Butoxide affects cellular response to toxic substance] which affects cell morphogenesis] which results in increased expression of JAG2 mRNA, in Hepatocytes (PMID 30572783)
- [[Piperonyl Butoxide affects cellular response to toxic substance] which affects cell morphogenesis] which results in increased expression of MAD2L1 mRNA, in Hepatocytes (PMID 30572783)
- [[Piperonyl Butoxide affects cellular response to toxic substance] which affects cell morphogenesis] which results in increased expression of MCM5 mRNA, in Hepatocytes (PMID 30572783)
- [[Piperonyl Butoxide affects cellular response to toxic substance] which affects cell morphogenesis] which results in increased expression of MCM6 mRNA, in Hepatocytes (PMID 30572783)
- [[Piperonyl Butoxide affects cellular response to toxic substance] which affects cell morphogenesis] which results in increased expression of NOTCH4 mRNA, in Hepatocytes (PMID 30572783)
- [[Piperonyl Butoxide affects cellular response to toxic substance] which affects cell morphogenesis] which results in increased expression of RBL1 mRNA, in Hepatocytes (PMID 30572783)
- Piperonyl Butoxide affects cellular response to toxic substance, in Hepatocytes (PMID 30572783)
- Piperonyl Butoxide results in increased DNA synthesis involved in DNA replication, in Liver, Hepatocytes (PMID 32320717)
- Piperonyl Butoxide affects face development, in Eye (PMID 31642701)
- Piperonyl Butoxide affects face development, in Lip (PMID 31642701)
- SHH protein affects the reaction [Piperonyl Butoxide affects face development], in Eye (PMID 31642701)
- SHH protein affects the reaction [Piperonyl Butoxide affects face development], in Lip (PMID 31642701)
- Piperonyl Butoxide results in increased hepatocyte proliferation, in Hepatocytes (PMID 30572783)
- [Piperonyl Butoxide results in increased hepatocyte proliferation] which results in decreased expression of CYB5B mRNA, in Hepatocytes (PMID 30572783)
- [Piperonyl Butoxide results in increased hepatocyte proliferation] which results in decreased expression of CYP1A2 mRNA, in Hepatocytes (PMID 30572783)
- [Piperonyl Butoxide results in increased hepatocyte proliferation] which results in decreased expression of CYP26A1 mRNA, in Hepatocytes (PMID 30572783)
- [Piperonyl Butoxide results in increased hepatocyte proliferation] which results in decreased expression of CYP27A1 mRNA, in Hepatocytes (PMID 30572783)
- [Piperonyl Butoxide results in increased hepatocyte proliferation] which results in decreased expression of CYP4V3 mRNA, in Hepatocytes (PMID 30572783)
- [Piperonyl Butoxide results in increased hepatocyte proliferation] which results in decreased expression of CYP7B1 mRNA, in Hepatocytes (PMID 30572783)
- [Piperonyl Butoxide results in increased hepatocyte proliferation] which results in decreased expression of DTX1 mRNA, in Hepatocytes (PMID 30572783)
- [Piperonyl Butoxide results in increased hepatocyte proliferation] which results in decreased expression of EPHX2 mRNA, in Hepatocytes (PMID 30572783)
- [Piperonyl Butoxide results in increased hepatocyte proliferation] which results in decreased expression of FMO5 mRNA, in Hepatocytes (PMID 30572783)
- [Piperonyl Butoxide results in increased hepatocyte proliferation] which results in decreased expression of GSTK1 mRNA, in Hepatocytes (PMID 30572783)
- [Piperonyl Butoxide results in increased hepatocyte proliferation] which results in decreased expression of MGST1 mRNA, in Hepatocytes (PMID 30572783)
- [Piperonyl Butoxide results in increased hepatocyte proliferation] which results in decreased expression of UGT2A3 mRNA, in Hepatocytes (PMID 30572783)
- [Piperonyl Butoxide results in increased hepatocyte proliferation] which results in increased expression of BUB1 mRNA, in Hepatocytes (PMID 30572783)
- [Piperonyl Butoxide results in increased hepatocyte proliferation] which results in increased expression of CCNB2 mRNA, in Hepatocytes (PMID 30572783)
- [Piperonyl Butoxide results in increased hepatocyte proliferation] which results in increased expression of CCNE1 mRNA, in Hepatocytes (PMID 30572783)
- [Piperonyl Butoxide results in increased hepatocyte proliferation] which results in increased expression of CYB5R1 mRNA, in Hepatocytes (PMID 30572783)
- [Piperonyl Butoxide results in increased hepatocyte proliferation] which results in increased expression of DLL4 mRNA, in Hepatocytes (PMID 30572783)
- [Piperonyl Butoxide results in increased hepatocyte proliferation] which results in increased expression of EFNB2 mRNA, in Hepatocytes (PMID 30572783)
- [Piperonyl Butoxide results in increased hepatocyte proliferation] which results in increased expression of FMO4 mRNA, in Hepatocytes (PMID 30572783)
- [Piperonyl Butoxide results in increased hepatocyte proliferation] which results in increased expression of MAD2L1 mRNA, in Hepatocytes (PMID 30572783)
- [Piperonyl Butoxide results in increased hepatocyte proliferation] which results in increased expression of MCM5 mRNA, in Hepatocytes (PMID 30572783)
- [Piperonyl Butoxide results in increased hepatocyte proliferation] which results in increased expression of MCM6 mRNA, in Hepatocytes (PMID 30572783)
- [Piperonyl Butoxide results in increased hepatocyte proliferation] which results in increased expression of RBL1 mRNA, in Hepatocytes (PMID 30572783)
- [Piperonyl Butoxide results in increased hepatocyte proliferation] which results in increased expression of SULT4A1 mRNA, in Hepatocytes (PMID 30572783)
- Piperonyl Butoxide results in decreased insecticide catabolic process, in Hepatocytes, Cell Line, Tumor (PMID 9282833)
- [Piperonyl Butoxide results in decreased insecticide catabolic process] which results in increased susceptibility to deguelin, in Hepatocytes, Cell Line, Tumor (PMID 9282833)
- [Piperonyl Butoxide results in decreased insecticide catabolic process] which results in increased susceptibility to Rotenone, in Hepatocytes, Cell Line, Tumor (PMID 9282833)
- Piperonyl Butoxide results in increased multidimensional cell growth, in Liver, Hepatocytes (PMID 32320717)
- [Methoxychlor co-treated with Piperonyl Butoxide] results in increased negative regulation of immunoglobulin production, in Serum (PMID 24188624)
- [NR1I2 gene mutant form affects the susceptibility to Piperonyl Butoxide] which results in increased negative regulation of monooxygenase activity, in Microsomes, Liver (PMID 32320717)
- [[NR1I2 gene mutant form affects the susceptibility to Piperonyl Butoxide] which results in increased negative regulation of monooxygenase activity] which results in decreased oxidoreductase activity, acting on paired donors, with incorporation or reduction of molecular oxygen, reduced flavin or flavoprotein as one donor, and incorporation of one atom of oxygen, in Microsomes, Liver (PMID 32320717)
- [[NR1I2 gene mutant form affects the susceptibility to Piperonyl Butoxide] which results in increased negative regulation of monooxygenase activity] which results in decreased testosterone 6-beta-hydroxylase activity, in Microsomes, Liver (PMID 32320717)
- [NR1I3 gene mutant form affects the susceptibility to Piperonyl Butoxide] which results in increased negative regulation of monooxygenase activity, in Microsomes, Liver (PMID 32320717)
- [[NR1I3 gene mutant form affects the susceptibility to Piperonyl Butoxide] which results in increased negative regulation of monooxygenase activity] which results in decreased oxidoreductase activity, acting on paired donors, with incorporation or reduction of molecular oxygen, reduced flavin or flavoprotein as one donor, and incorporation of one atom of oxygen, in Microsomes, Liver (PMID 32320717)
- [[NR1I3 gene mutant form affects the susceptibility to Piperonyl Butoxide] which results in increased negative regulation of monooxygenase activity] which results in decreased testosterone 6-beta-hydroxylase activity, in Microsomes, Liver (PMID 32320717)
- Piperonyl Butoxide results in increased negative regulation of oxidoreductase activity, in Microsomes, Liver (PMID 32320717)
- [Piperonyl Butoxide results in increased negative regulation of oxidoreductase activity] which results in decreased palmitoyl-CoA oxidase activity, in Microsomes, Liver (PMID 32320717)
- Piperonyl Butoxide affects nose development, in Nose (PMID 31642701)
- [Piperonyl Butoxide results in increased positive regulation of monooxygenase activity] which results in increased oxidoreductase activity, acting on paired donors, with incorporation or reduction of molecular oxygen, reduced flavin or flavoprotein as one donor, and incorporation of one atom of oxygen, in Microsomes, Liver (PMID 32320717)
- [[NR1I2 gene mutant form affects the susceptibility to Piperonyl Butoxide] which results in increased positive regulation of oxidoreductase activity] which results in increased palmitoyl-CoA oxidase activity, in Microsomes, Liver (PMID 32320717)
- [[NR1I3 gene mutant form affects the susceptibility to Piperonyl Butoxide] which results in increased positive regulation of oxidoreductase activity] which results in increased palmitoyl-CoA oxidase activity, in Microsomes, Liver (PMID 32320717)
- Piperonyl Butoxide inhibits the reaction [1-Methyl-4-phenyl-1,2,3,6-tetrahydropyridine results in increased positive regulation of cell death], in Brain, Neurons (PMID 1933335)
- Piperonyl Butoxide inhibits the reaction [deguelin results in increased positive regulation of cell death], in Hepatocytes, Cell Line, Tumor (PMID 9282833)
- Piperonyl Butoxide inhibits the reaction [Rotenone results in increased positive regulation of cell death], in Hepatocytes, Cell Line, Tumor (PMID 9282833)
- Piperonyl Butoxide results in decreased [naphthalene results in increased positive regulation of cell death], in Bronchi, Epithelium (PMID 2050025)
- [Piperonyl Butoxide co-treated with Methoxychlor] results in increased positive regulation of cytokine production involved in inflammatory response, in Lymph Nodes (PMID 24935097)
- [Piperonyl Butoxide co-treated with Methoxychlor] results in increased positive regulation of immunoglobulin production, in Serum (PMID 24935097)
- Piperonyl Butoxide results in increased positive regulation of monooxygenase activity, in Microsomes, Liver (PMID 32320717)
- [Piperonyl Butoxide results in increased positive regulation of monooxygenase activity] which results in increased testosterone 6-beta-hydroxylase activity, in Microsomes, Liver (PMID 32320717)
- [NR1I2 gene mutant form affects the susceptibility to Piperonyl Butoxide] which results in increased positive regulation of oxidoreductase activity, in Microsomes, Liver (PMID 32320717)
- [NR1I3 gene mutant form affects the susceptibility to Piperonyl Butoxide] which results in increased positive regulation of oxidoreductase activity, in Microsomes, Liver (PMID 32320717)
- Piperonyl Butoxide inhibits the reaction [Carbamazepine metabolite results in increased protein modification process], in Liver, Microsomes (PMID 8723729)
- Piperonyl Butoxide inhibits the reaction [[isaxonine co-treated with NADP co-treated with Oxygen] results in increased protein modification process], in Microsomes, Liver (PMID 6547179)
- Piperonyl Butoxide inhibits the reaction [isaxonine results in increased protein modification process], in Liver (PMID 6547179)
- Piperonyl Butoxide inhibits the reaction [isaxonine results in increased protein modification process], in Microsomes, Liver (PMID 6547179)
- Piperonyl Butoxide results in decreased secondary palate development, in Palate, Palate, Soft (PMID 39255949)
- Piperonyl Butoxide results in decreased xenobiotic catabolic process, in Liver (PMID 8086032)
- Piperonyl Butoxide results in decreased xenobiotic catabolic process, in Kidney (PMID 8086032)
- Piperonyl Butoxide results in decreased xenobiotic catabolic process, in Brain (PMID 8086032)
- [Piperonyl Butoxide results in decreased xenobiotic catabolic process] which results in decreased oxidation of and results in increased susceptibility to RV 538, in Liver (PMID 8086032)
- [Piperonyl Butoxide results in decreased xenobiotic catabolic process] which results in decreased oxidation of and results in increased susceptibility to RV 538, in Kidney (PMID 8086032)
- [Piperonyl Butoxide results in decreased xenobiotic catabolic process] which results in decreased oxidation of and results in increased susceptibility to RV 538, in Brain (PMID 8086032)
